# References for The Pore-forming delta-Hemolysin (Hld) Family (TC 1.C.122)

King, M.J., A.L. Bennett, P.F. Almeida, and H.S. Lee. (2016). Coarse-grained simulations of hemolytic peptide δ-lysin interacting with a POPC bilayer. Biochim. Biophys. Acta. [Epub: Ahead of Print]